R3/I5
Type: peptide

Targets:
- RXFP3 [RXFP3] (agonist, full agonist; pIC50 9.3; human; PMID 15465925, 23135160)
- RXFP4 [RXFP4] (agonist; pIC50 10.5; human; PMID 30604098)
- RXFP4 [RXFP4] (agonist, full agonist; pKi 8.9; human; PMID 17606621, 30604098)
- RXFP4 [RXFP4] (agonist, full agonist; pEC50 8.9; human; PMID 17606621)